Pinocytotic engulfment of lipoproteins by macrophages
Pinocytotic engulfment of lipoproteins by macrophages. Takuro Miyazaki. Front Cardiovasc Med. 2022;9:957897. PMC9464914, F1

Overview of pinocytotic deposition of low-density lipoprotein cholesterol in macrophages. Phosphoinositide 3-kinase drives pinocytotic plasma membrane ruffling. Small GTPases are associated with trafficking and recycling of pinosomes, as well as with pinocytotic plasma membrane regulation, and have diverse actions in pinocytotic low-density lipoprotein cholesterol uptake in macrophages. While pinocytosis appears to be optimized in an alternative (M2) macrophage subset, certain elements, such as Toll-like receptor 4 (TLR4)-mediated signaling, enable the restoration of pinocytosis, even in an inflammatory (M1) subset. TLR4 driver lipopolysaccharide (LPS) can polarize macrophage differentiation toward M1 subset, and activates pinocytotic activation through unknown mechanisms. Chemokine (C-C motif) ligand 19 reportedly possesses similar pinocytotic effects in the cells. In the case of mmLDL-differentiated macrophages, cytoskeletal rearrangement appears to be driven through TLR4/Ras/Raf/ERK/MEK axis independently of PI3K signaling. Furthermore, pro-inflammatory cytokine TNF-α upregulates calpain-6, a non-proteolytic isoform of calpain protease family, to inhibit CWC22-mediated Rac1 splicing. This interferes with endosomal recycling pathway, and in turn increases lysosomal processing of endosome-derived lipoprotein cholesterol to generate cytosolic lipid droplets. In contrast to M1 subset, macrophage-colony stimulating factor (M-CSF)-differentiated M2 macrophages exhibits phosphatidylinositol 3-kinase (PI3K)-dependent cytoskeletal rearrangement and membrane ruffling. Similarly, thrombospndin-1 enables to elicit CD47-mediated activation of PI3K and subsequent pinocytotic uptake of native LDL. In this case, it is likely that Akt3 negatively regulates Cdc42 and acyl-CoA cholesterol acyltransferase 1 to decelerate pinocytotic cholesterol deposition in the cells. ACAT1, acyl-CoA cholesterol acyltransferase 1; CCL19, Chemokine (C-C motif) ligand 19; EE, early endosome; LE, late endosome; LPS, lipopolysaccharide; M-CSF, macrophage-colony stimulating factor; mmLDL, minimally modified low density lipoprotein; PI3K, phosphatidylinositol 3-kinase; PIP3, phosphatidyl inositol 3-phosphate; Rac1, Rac family small GTPase 1; RE, recycling endosome; TLR4, Toll-like receptor 4; TNF-α, tumor necrosis factor-α; TSP-1, thrombospndin-1.

Candidate Homo sapiens genes, from OCR of the figure and alias matching: CDC42, ACAT1, RAC1, TLR4, CCL19, CWC22, AKT3, CD47
